EC 1.1.1.175: D-xylose 1-dehydrogenase

Reaction catalysed:
- D-xylose + NAD(+) = D-xylono-1,5-lactone + NADH + H(+)
Other names: D-xylose dehydrogenase; NAD-D-xylose dehydrogenase; NAD-linked D-xylose dehydrogenase
Class: Oxidoreductases (EC 1.-.-.-) > Acting on the CH-OH group of donors (EC 1.1.-.-) > With NAD(+) or NADP(+) as acceptor (EC 1.1.1.-)
Rhea reactions: D-xylose + NAD(+) = D-xylono-1,5-lactone + NADH + H(+) (RHEA:13861)

Swiss-Prot proteins (2 in 2 organisms):
- Caulobacter vibrioides (strain ATCC 19089 / CIP 103742 / CB 15) (Caulobacter crescentus): xylB (Q9A9Z0)
- Caulobacter vibrioides (strain NA1000 / CB15N) (Caulobacter crescentus): xylB (B8H1Z0)
